P2X7 receptor signalling complex

Organism: Homo sapiens

Subunits:
Actin, cytoplasmic 1 (ACTB, UniProt P60709). Actins are highly conserved proteins that are involved in various types of cell motility and are ubiquitously expressed in all eukaryotic cells.
Alpha-actinin-4 (ACTN4, UniProt O43707). F-actin cross-linking protein which is thought to anchor actin to a variety of intracellular structures. This is a bundling protein (Probable). Probably involved in vesicular trafficking via its association with the CART complex. The CART complex is necessary for efficient transferrin receptor recycling but not for EGFR degradation (PubMed:15772161). Involved in tight junction assembly in epithelial cells probably through interaction with MICALL2. Links MICALL2 to the actin cytoskeleton and recruits it to the tight junctions (By similarity). May also function as a transcriptional coactivator, stimulating transcription mediated by the nuclear hormone receptors PPARG and RARA (PubMed:22351778).
Heat shock protein HSP 90-beta (HSP90AB1, UniProt P08238). Molecular chaperone that promotes the maturation, structural maintenance and proper regulation of specific target proteins involved for instance in cell cycle control and signal transduction. Undergoes a functional cycle that is linked to its ATPase activity. This cycle probably induces conformational changes in the client proteins, thereby causing their activation. Interacts dynamically with various co-chaperones that modulate its substrate recognition, ATPase cycle and chaperone function.
Heat shock 70 kDa protein 1A/1B (HSPA1A, UniProt P08107). In cooperation with other chaperones, Hsp70s stabilize preexistent proteins against aggregation and mediate the folding of newly translated polypeptides in the cytosol as well as within organelles. These chaperones participate in all these processes through their ability to recognize nonnative conformations of other proteins. They bind extended peptide segments with a net hydrophobic character exposed by polypeptides during translation and membrane translocation, or following stress-induced damage. In case of rotavirus A infection, serves as a post-attachment receptor for the virus to facilitate entry into the cell
Heat shock cognate 71 kDa protein (HSPA8, UniProt P11142). Acts as a repressor of transcriptional activation. Inhibits the transcriptional coactivator activity of CITED1 on Smad-mediated transcription. Chaperone. Component of the PRP19-CDC5L complex that forms an integral part of the spliceosome and is required for activating pre-mRNA splicing. May have a scaffolding role in the spliceosome assembly as it contacts all other components of the core complex. Binds bacterial lipopolysaccharide (LPS) et mediates LPS-induced inflammatory response, including TNF secretion by monocytes. Participates in the ER-associated degradation (ERAD) quality control pathway in conjunction with J domain-containing co-chaperones and the E3 ligase CHIP.
Integrin beta-2 (ITGB2, UniProt P05107). Integrin alpha-L/beta-2 is a receptor for ICAM1, ICAM2, ICAM3 and ICAM4. Integrins alpha-M/beta-2 and alpha-X/beta-2 are receptors for the iC3b fragment of the third complement component and for fibrinogen. Integrin alpha-X/beta-2 recognizes the sequence G-P-R in fibrinogen alpha-chain. Integrin alpha-M/beta-2 recognizes P1 and P2 peptides of fibrinogen gamma chain. Integrin alpha-M/beta-2 is also a receptor for factor X. Integrin alpha- D/beta-2 is a receptor for ICAM3 and VCAM1
Laminin subunit alpha-3 (LAMA3, UniProt Q16787). Binding to cells via a high affinity receptor, laminin is thought to mediate the attachment, migration and organization of cells into tissues during embryonic development by interacting with other extracellular matrix components.
MAGUK p55 subfamily member 3 (MPP3, UniProt Q13368)
P2X purinoceptor 7 (P2rx7, UniProt Q64663). Receptor for ATP that acts as a ligand-gated ion channel. Responsible for ATP-dependent lysis of macrophages through the formation of membrane pores permeable to large molecules. Could function in both fast synaptic transmission and the ATP-mediated lysis of antigen-presenting cells.
Phosphatidylinositol 4-kinase alpha (PI4KA, UniProt P42356), EC 2.7.1.67. Acts on phosphatidylinositol (PtdIns) in the first committed step in the production of the second messenger inositol- 1,4,5,-trisphosphate
Receptor-type tyrosine-protein phosphatase beta (PTPRB, UniProt P23467), EC 3.1.3.48. Plays an important role in blood vessel remodeling and angiogenesis. Not necessary for the initial formation of blood vessels, but is essential for their maintenance and remodeling. Can induce dephosphorylation of TEK/TIE2, CDH5/VE-cadherin and KDR/VEGFR-2. Regulates angiopoietin-TIE2 signaling in endothelial cells. Acts as a negative regulator of TIE2, and controls TIE2 driven endothelial cell proliferation, which in turn affects blood vessel remodeling during embryonic development and determines blood vessel size during perinatal growth. Essential for the maintenance of endothelial cell contact integrity and for the adhesive function of VE-cadherin in endothelial cells and this requires the presence of plakoglobin (By similarity).
Supervillin (SVIL, UniProt O95425). Forms a high-affinity link between the actin cytoskeleton and the membrane. Isoform 1 (archvillin) is among the first costameric proteins to assemble during myogenesis and it contributes to myogenic membrane structure and differentiation. Appears to be involved in myosin II assembly. May modulate myosin II regulation through MLCK during cell spreading, an initial step in cell migration. May play a role in invadopodial function. Isoform 2 may be involved in modulation of focal adhesions. Supervillin-mediated down-regulation of focal adhesions involves binding to TRIP6. Plays a role in cytokinesis through KIF14 interaction (By similarity).